Enzyme: ribulokinase
EC 2.7.1.16
Class: Transferases > Transferring phosphorus-containing groups > Phosphotransferases with an alcohol group as acceptor
Systematic name: ATP:L(or D)-ribulose 5-phosphotransferase
Also called: ribulokinase (phosphorylating); L-ribulokinase

## Reaction
  ATP + L(or D)-ribulose = ADP + L(or D)-ribulose 5-phosphate

## Reactions in KEGG
  ATP + D-Ribulose <=> ADP + D-Ribulose 5-phosphate (R01526)
  ATP + L-Ribulose <=> ADP + L-Ribulose 5-phosphate (R02439)

## Substrates
  ATP; L-ribulose; D-ribulose

## Products
  ADP; L-ribulose 5-phosphate; D-ribulose 5-phosphate

## Pathways
  Pentose and glucuronate interconversions (map00040)
  Metabolic pathways (map01100)

## Comment
  Ribitol and L-arabinitol can also act as acceptors.

## Orthologs
  L-ribulokinase (araB, K00853): E. coli araB
  ribulokinase (K24707)

## History
  EC 2.7.1.16 created 1961

## References
  BURMA DP and HORECKER BL. Pentose fermentation by Lactobacillus plantarum. III. Ribulokinase. J Biol Chem 231:1039-51 (1958) PMID:13539035
  Lee N and Bendet I. Crystalline L-ribulokinase from Escherichia coli. J Biol Chem 242:2043-50 (1967) PMID:5336963
  SIMPSON FJ et al. Degradation of L-arabinose by Aerobacter aerogenes. I. A pathway involving phosphorylated intermediates. J Biol Chem 230:457-72 (1958) PMID:13502414
